Pathway figure: Metabolic pathway abbreviated drawing for l-ornithine biosynthesis in C
Paper: Systematic pathway engineering of Corynebacterium glutamicum S9114 for l-ornithine production. Bin Zhang, et al. Microb Cell Fact. 2017;16:158. PMC5610420, F1

Caption: Metabolic pathway abbreviated drawing for l-ornithine biosynthesis in C. glutamicum. Glc, glucose; G6P, glucose-6-P; PEP, phosphoenolpyruvate; Qxa, oxaloacetate; Mal, malate; Fum, fumarate; Suc, succiate; Suc-CoA, succinyl-coA; Oxo, 2-oxoglutarate; Iso, isocitrate; Cit, citrate; argF, encoding ornithine carbamoyltransferase; odhA, a subunit of ketoglutarate dehydrogenase; argCJBD, an operon involved in arginine synthesis; argR, a repressor for argCJBD; ncgl1221, encoding glutamate transporter; lysE, encoding lysine/arginine transporter; putP, encoding l-proline transporter. The red fonts represent gene deletion, green font means gene overexpression, and blue font means gene attenuation
